One carbon pool by folate in Acinetobacter baumannii AYE
Subsystem of Curated model of A. baumannii AYE (BioModels MODEL2406250007), a genome-scale metabolic model of Acinetobacter baumannii AYE. It holds 9 reactions and 8 genes.

1. Methylenetetrahydrofolate dehydrogenase (NADP) (MTHFD), EC 1.5.1.5
   5,10-Methylenetetrahydrofolate + NADP+ ⇌ 5,10-Methenyltetrahydrofolate + NADPH  (cytosol)
   Genes: ABAYE_RS04600

2. Methenyltetrahydrofolate cyclohydrolase (MTHFC), EC 3.5.4.9, 1.5.1.15
   H2O + 5,10-Methenyltetrahydrofolate → 10-Formyltetrahydrofolate + H+  (cytosol)
   Genes: ABAYE_RS04600

3. Methenyltetrahydrofolate cyclohydrolase (MTHFC_1), EC 3.5.4.9, 1.5.1.15
   H2O + 5,10-Methenyltetrahydrofolate ⇌ 10-Formyltetrahydrofolate  (cytosol)
   Genes: ABAYE_RS04600

4. Formyltetrahydrofolate deformylase (FTHFD), EC 3.5.1.10
   10-Formyltetrahydrofolate + H2O → Formate + H+ + 5,6,7,8-Tetrahydrofolate  (cytosol)
   Genes: ABAYE_RS16520

5. Dihydrofolate reductase (DHFR), EC 1.5.1.3
   7,8-Dihydrofolate + H+ + NADPH ⇌ NADP+ + 5,6,7,8-Tetrahydrofolate  (cytosol)
   Genes: ABAYE_RS16490 or ABAYE_RS19460 or ABAYE_RS18090

6. 5 10 methylenetetrahydrofolatereductase  NADPH (MTHFR3), EC 1.5.1.20
   2 H+ + 5,10-Methylenetetrahydrofolate + NADPH → 5-Methyltetrahydrofolate + NADP+  (cytosol)
   Genes: ABAYE_RS06150 or ABAYE_RS09260

7. 5,10-methylenetetrahydrofolate reductase (NADH) (MTHFR2), EC 1.5.1.20
   2 H+ + 5,10-Methylenetetrahydrofolate + NADH ⇌ 5-Methyltetrahydrofolate + NAD+  (cytosol)
   Genes: ABAYE_RS06150 or ABAYE_RS09260

8. Thymidylate synthase (TMDS), EC 2.1.1.45
   DUMP + 5,10-Methylenetetrahydrofolate → 7,8-Dihydrofolate + DTMP  (cytosol)
   Genes: ABAYE_RS16485

9. Dihydrofolate reductase (NAD+) (DHFR2i), EC 1.5.1.3
   7,8-Dihydrofolate + H+ + NADH → NAD+ + 5,6,7,8-Tetrahydrofolate  (cytosol)
   Genes: ABAYE_RS16490 or ABAYE_RS19460 or ABAYE_RS18090

Genes: ABAYE_RS16490, ABAYE_RS19460, ABAYE_RS18090, ABAYE_RS04600, ABAYE_RS06150, ABAYE_RS09260, ABAYE_RS16485, ABAYE_RS16520